Reaction: UDP + H(+) + beta-D-gentiobiosyl beta-D-glucosyl crocetin = UDP-alpha-D-glucose + bis(beta-D-glucosyl) crocetin
Mass and charge balanced.
Compounds:
- UDP (MNXM1102128; chebi:58223), C9H11N2O12P2, charge -3, SMILES O=C1C=CN([C@@H]2O[C@H](COP(=O)([O-])OP(=O)([O-])[O-])[C@@H](O)[C@H]2O)C(=O)N1
- H(+) (MNXM1; mnx:PROTON), H, charge 1, SMILES [H+]
- beta-D-gentiobiosyl beta-D-glucosyl crocetin (MNXM3929; chebi:62771), C38H54O19, charge 0, SMILES CC(/C=C/C=C(\C)C(=O)O[C@@H]1O[C@H](CO)[C@@H](O)[C@H](O)[C@H]1O)=C\C=C\C=C(C)\C=C\C=C(/C)C(=O)O[C@@H]1O[C@H](CO[C@@H]2O[C@H](CO)[C@@H](O)[C@H](O)[C@H]2O)[C@@H](O)[C@H](O)[C@H]1O
- UDP-alpha-D-glucose (MNXM1364019; chebi:58885), C15H22N2O17P2, charge -2, SMILES O=C1C=CN([C@@H]2O[C@H](COP(=O)([O-])OP(=O)([O-])O[C@H]3O[C@H](CO)[C@@H](O)[C@H](O)[C@H]3O)[C@@H](O)[C@H]2O)C(=O)N1
- bis(beta-D-glucosyl) crocetin (MNXM4491; chebi:62768), C32H44O14, charge 0, SMILES CC(/C=C/C=C(\C)C(=O)O[C@@H]1O[C@H](CO)[C@@H](O)[C@H](O)[C@H]1O)=C\C=C\C=C(C)\C=C\C=C(/C)C(=O)O[C@@H]1O[C@H](CO)[C@@H](O)[C@H](O)[C@H]1O

The same reaction in each source database:
- KEGG: UDP-glucose + Bis(beta-D-glucosyl) crocetin <=> UDP + trans-Crocetin (beta-D-glucosyl) (beta-D-gentibiosyl) ester
- MetaCyc: UDP-alpha-D-glucose + bis(beta-D-glucosyl) crocetin => H+ + crocin-2 + UDP
- Rhea: bis(beta-D-glucosyl) crocetin + UDP-alpha-D-glucose = beta-D-gentiobiosyl beta-D-glucosyl crocetin + UDP + H(+)
- ModelSEED: Bis(beta-D-glucosyl) crocetin + UDP-GLUCOSE = UDP + trans-Crocetin (beta-D-glucosyl) (beta-D-gentibiosyl) ester
- ModelSEED: UDP-glucose + Bis(beta-D-glucosyl) crocetin = UDP + trans-Crocetin (beta-D-glucosyl) (beta-D-gentibiosyl) ester

Names: UDP-alpha-D-glucose:bis(beta-D-glucosyl)-crocetin beta-1,6-glucosyltransferase; RXN-8474.c; RXN-8474.c.metaexp.CPD-12575; beta-D-glucosyl crocetin beta-1,6-glucosyltransferase
EC numbers: 2.4.1.-; 2.4.1.330 (beta-D-glucosyl crocetin beta-1,6-glucosyltransferase)
Source identifiers: KEGG R10989, MetaCyc RXN-8474, Rhea 30899, ModelSEED rxn24949, ModelSEED rxn37358
MetaNetX MNXR143721
